syn-CDP (cpd28877) in ModelSEED biochemistry

formula C20H36O7P2, charge 0, mass 450.448

Synonyms: syn-copalyl diphosphate

Formed in:
- 3 H+ + Geranylgeranyl diphosphate <=> syn-CDP (rxn28865)
Consumed in:
- syn-CDP <=> endo-stemarene (rxn28850)
- syn-CDP <=> 9beta-hydroxy-pimara-7,15-diene (rxn28866)